Scheme of biomimetic nanoplatforms derived from cell membranes, exosomes, and OMVs
Biomaterials nanoplatform-based tumor vaccines for immunotherapy. Zhilin Li, et al. Bioact Mater. 2025 Sep;51(NA). PMC12268350, F7

Scheme of biomimetic nanoplatforms derived from cell membranes, exosomes, and OMVs. Core nanoparticles are coated with these biomimetic membranes to obtain biomimetic nanoparticles. Cell membranes could be sourced from blood cells, immune cells, and tumor cells, and they have source-specific functions. Cell membranes can be functionalized via gentle chemical reaction, lipid insertion, genetic engineering, and membrane fusion. Exosomes are phospholipid bilayer-enclosed vesicles secreted from cells or shed from plasma membranes. Rab GTPase, ESCRT proteins, CD9, CD81, CD63, flotillin, TAG101, ceramide, and Alix are major biomarkers of exosomes. Exosomes from DCs, macrophages, and tumor cells are promising delivery vesicles for tumor vaccines. OMVs are constitutively released through membranes blebbing from the outer membrane of Gram-negative bacteria. OMVs for delivery of tumor vaccines have the following features: (1) OMVs can be effectively engulfed by DCs due to their nano-size; (2) myeloid cells can recognize the PAMPs on OMVs to mediate innate immune pathways; and (3) OMVs can be functionalized via chemical modification and genetic engineering to display antigens/epitopes for personalized vaccination

Automatic matches of the figure's words to Homo sapiens gene names (unchecked): CD9, CD81, CD63, TSG101, TLR4, MYD88, MAL
